Pathway figure: Tryptophan metabolism mediated immune cell response
Paper: Diverse Roles of Mitochondria in Immune Responses: Novel Insights Into Immuno-Metabolism. Anusha Angajala, et al. Front Immunol. 2018;9:1605. PMC6052888, F5
Possible Homo sapiens genes, matched automatically to the figure's text: APC, MTOR, AHR, SIRT3
Possible Mus musculus genes, matched automatically to the figure's text: Apc, Mtor, Id1, Ahr, Sirt3

Caption: Tryptophan metabolism mediated immune cell response. L-tryptophan (Trp) can only be obtained in the human body from dietary sources. It is catabolized by the enzyme indoleamine-2,3-dioxygenase-1 (IDO-1) to L-kynurenine (Kyn). Interferon-γ produced by Th1 cells stimulates IDO-1 production in antigen-presenting cells (APCs). Tumor cells are also known to have increased production of IDO-1. Increases in IDO-1 cause conversion of Trp to Kyn resulting in lower Trp and higher Kyn in plasma. Kyn is a ligand for aryl hydrocarbon receptor (AhR). Mitochondrial AhR (MitoAhR) is localized in the inner membrane space of mitochondria and is also affected by Kyn. (1) Immune tolerance by kynurenine: increased Kyn causes immune tolerance by inhibiting proliferation of both T cells and NK cells by inhibiting maturation of dendritic cells and increasing proliferation of immune suppresser cells (Treg and MDSC). Tryptophan depletion also causes apoptosis of T cells due to nutrient deficiency. (2) NAD+ mediated immune function: in addition, Trp is one of the sources for NAD+ biosynthesis. NAD+ is an important metabolite for metabolic processes [glycolysis, TCA cycle, and oxidative phosphorylation (OXPHOS)] and production of NADPH. During oxidative burst in macrophages, NAPPH is oxidized in the presence of NADPH oxidase to produce superoxide which is utilized to kill pathogens. NAD+ contributes to CD4+ T cell differentiation and SIRT3-mediated mitochondrial biogenesis. (3) mTOR inhibitor rapamycin can be used to treat systemic lupus erythematosus (SLE) and mitochondrial disease: T cell dysfunction is associated with SLE. In SLE, an increase in kynurenine and kynurenine mediated mTOR stimulation was observed. In addition, accumulation of reactive oxygen species (ROS) producing mitochondria and decreased Drp1 are associated with SLE. Rapamycin can increase Drp1 by inhibiting mTORC1. (4) Rapamycin inhibits mitochondrial ROS (mtROS): rapamycin inhibits mtROS through several mechanisms. Complex I in mitochondria is a source of ROS generation. Rapamycin can inhibit mtROS production by inhibiting complex I formation. In addition to this, rapamycin can inhibit mtROS by inducing autophagy and activating p62 and the NRF2 pathway.
